A KEGG organism pathway
Organism: Homo sapiens (human) (Eukaryotes > Animals > Mammals > Primates)

[Reaction sequence 1 (genes listed for only part of it)]
1. 5-Phospho-alpha-D-ribose 1-diphosphate + L-Glutamine => 5-Phosphoribosylamine. 5-Phosphoribosylamine + Diphosphate + L-Glutamate <=> L-Glutamine + 5-Phospho-alpha-D-ribose 1-diphosphate + H2O (R01072, EC 2.4.2.14). Catalysed by amidophosphoribosyltransferase: PPAT (5471).
2. 5-Phosphoribosylamine => 5'-Phosphoribosylglycinamide. ATP + 5-Phosphoribosylamine + Glycine <=> ADP + Orthophosphate + 5'-Phosphoribosylglycinamide (R04144, EC 6.3.4.13). Catalysed by phosphoribosylamine--glycine ligase / phosphoribosylglycinamide formyltransferase / phosphoribosylformylglycinamidine cyclo-ligase: GART (2618).
3. 5'-Phosphoribosylglycinamide => 5'-Phosphoribosyl-N-formylglycinamide. 10-Formyltetrahydrofolate + 5'-Phosphoribosylglycinamide <=> Tetrahydrofolate + 5'-Phosphoribosyl-N-formylglycinamide (R04325, EC 2.1.2.2). Catalysed by phosphoribosylamine--glycine ligase / phosphoribosylglycinamide formyltransferase / phosphoribosylformylglycinamidine cyclo-ligase: GART.
4. 5'-Phosphoribosyl-N-formylglycinamide => 2-(Formamido)-N1-(5'-phosphoribosyl)acetamidine. ATP + 5'-Phosphoribosyl-N-formylglycinamide + L-Glutamine + H2O <=> ADP + Orthophosphate + 2-(Formamido)-N1-(5'-phosphoribosyl)acetamidine + L-Glutamate (R04463, EC 6.3.5.3). Catalysed by phosphoribosylformylglycinamidine synthase: PFAS (5198).
5. 2-(Formamido)-N1-(5'-phosphoribosyl)acetamidine => Aminoimidazole ribotide. ATP + 2-(Formamido)-N1-(5'-phosphoribosyl)acetamidine <=> ADP + Orthophosphate + Aminoimidazole ribotide (R04208, EC 6.3.3.1). Catalysed by phosphoribosylamine--glycine ligase / phosphoribosylglycinamide formyltransferase / phosphoribosylformylglycinamidine cyclo-ligase: GART.
6. Aminoimidazole ribotide => 5-Carboxyamino-1-(5-phospho-D-ribosyl)imidazole. Reaction R07404. No gene is listed for this step.
7. 5-Carboxyamino-1-(5-phospho-D-ribosyl)imidazole <=> 1-(5-Phospho-D-ribosyl)-5-amino-4-imidazolecarboxylate. Reaction R07405. No gene is listed for this step.
- Alternative to steps 6-7: Aminoimidazole ribotide <=> 1-(5-Phospho-D-ribosyl)-5-amino-4-imidazolecarboxylate. 1-(5-Phospho-D-ribosyl)-5-amino-4-imidazolecarboxylate <=> Aminoimidazole ribotide + CO2 (R04209, EC 4.1.1.21). Catalysed by phosphoribosylaminoimidazole carboxylase / phosphoribosylaminoimidazole-succinocarboxamide synthase: PAICS (10606).
8. 1-(5-Phospho-D-ribosyl)-5-amino-4-imidazolecarboxylate <=> 1-(5'-Phosphoribosyl)-5-amino-4-(N-succinocarboxamide)-imidazole. ATP + 1-(5-Phospho-D-ribosyl)-5-amino-4-imidazolecarboxylate + L-Aspartate <=> ADP + Orthophosphate + 1-(5'-Phosphoribosyl)-5-amino-4-(N-succinocarboxamide)-imidazole (R04591, EC 6.3.2.6). Catalysed by phosphoribosylaminoimidazole carboxylase / phosphoribosylaminoimidazole-succinocarboxamide synthase: PAICS.
9. 1-(5'-Phosphoribosyl)-5-amino-4-(N-succinocarboxamide)-imidazole <=> 1-(5'-Phosphoribosyl)-5-amino-4-imidazolecarboxamide. 1-(5'-Phosphoribosyl)-5-amino-4-(N-succinocarboxamide)-imidazole <=> Fumarate + 1-(5'-Phosphoribosyl)-5-amino-4-imidazolecarboxamide (R04559, EC 4.3.2.2). Catalysed by adenylosuccinate lyase: ADSL (158).
10. 1-(5'-Phosphoribosyl)-5-amino-4-imidazolecarboxamide => 1-(5'-Phosphoribosyl)-5-formamido-4-imidazolecarboxamide. 10-Formyltetrahydrofolate + 1-(5'-Phosphoribosyl)-5-amino-4-imidazolecarboxamide <=> Tetrahydrofolate + 1-(5'-Phosphoribosyl)-5-formamido-4-imidazolecarboxamide (R04560, EC 2.1.2.3). Catalysed by phosphoribosylaminoimidazolecarboxamide formyltransferase / IMP cyclohydrolase: ATIC (471).
11. 1-(5'-Phosphoribosyl)-5-formamido-4-imidazolecarboxamide <=> IMP. IMP + H2O <=> 1-(5'-Phosphoribosyl)-5-formamido-4-imidazolecarboxamide (R01127, EC 3.5.4.10). Catalysed by phosphoribosylaminoimidazolecarboxamide formyltransferase / IMP cyclohydrolase: ATIC.

[Reaction sequence 2]
1. AMP => IMP. AMP + H2O <=> IMP + Ammonia (R00181, EC 3.5.4.6). Catalysed by AMP deaminase: AMPD1 (270), AMPD2 (271), AMPD3 (272).
2. IMP => Inosine. IMP + H2O <=> Inosine + Orthophosphate (R01126, EC 3.1.3.5). Catalysed by 5'-nucleotidase: NT5C1B-RDH14 (100526794), NT5C2 (22978), NT5DC4 (284958), NT5C (30833), NT5E (4907), NT5M (56953), NT5C1A (84618), NT5C1B (93034).
3. From the substrate of step 1: AMP => Adenosine. AMP + H2O <=> Adenosine + Orthophosphate (R00183, EC 3.1.3.5). Catalysed by 5'-nucleotidase: NT5C1B-RDH14, NT5C2, NT5DC4, NT5C, NT5E, NT5M, NT5C1A, NT5C1B.
4. Adenosine => Inosine. Adenosine + H2O <=> Inosine + Ammonia (R01560, EC 3.5.4.4). Catalysed by adenosine deaminase: ADA (100); purine-nucleoside/S-methyl-5'-thioadenosine phosphorylase / adenosine deaminase: LACC1 (144811); adenosine deaminase CECR1: ADA2 (51816).
5. Inosine <=> Hypoxanthine. Inosine + Orthophosphate <=> Hypoxanthine + alpha-D-Ribose 1-phosphate (R01863, EC 2.4.2.1). Catalysed by purine-nucleoside phosphorylase: PNP (4860); purine-nucleoside/S-methyl-5'-thioadenosine phosphorylase / adenosine deaminase: LACC1.
6. Hypoxanthine => Xanthine. Hypoxanthine + NAD+ + H2O <=> Xanthine + NADH + H+ (R01768, EC 1.17.1.4). Catalysed by xanthine dehydrogenase/oxidase: XDH (7498). Alternatively: Hypoxanthine + Oxygen + H2O <=> Xanthine + Hydrogen peroxide (R01769, EC 1.17.3.2). Catalysed by xanthine dehydrogenase/oxidase: XDH.
7. Xanthine => Urate. Xanthine + NAD+ + H2O <=> Urate + NADH + H+ (R02103, EC 1.17.1.4). Catalysed by xanthine dehydrogenase/oxidase: XDH. Alternatively: Xanthine + H2O + Oxygen <=> Urate + Hydrogen peroxide (R02107, EC 1.17.3.2). Catalysed by xanthine dehydrogenase/oxidase: XDH.

[Reaction sequence 3]
1. IMP => N6-(1,2-Dicarboxyethyl)-AMP. GTP + IMP + L-Aspartate <=> GDP + Orthophosphate + N6-(1,2-Dicarboxyethyl)-AMP (R01135, EC 6.3.4.4). Catalysed by adenylosuccinate synthase: ADSS1 (122622), ADSS2 (159).
2. N6-(1,2-Dicarboxyethyl)-AMP => AMP. N6-(1,2-Dicarboxyethyl)-AMP <=> Fumarate + AMP (R01083, EC 4.3.2.2). Catalysed by adenylosuccinate lyase: ADSL.
3. AMP <=> ADP. ATP + AMP <=> 2 ADP (R00127, EC 2.7.4.3). Catalysed by adenylate kinase: AK7 (122481), AK8 (158067), AK1 (203), AK2 (204), AK4 (205), AK5 (26289); adenylate kinase: AK6 (102157402); adenylate/nucleoside-diphosphate kinase: AK9 (221264). Alternatively: Nucleoside triphosphate + AMP <=> NDP + ADP (R00333, EC 2.7.4.10). Catalysed by nucleoside-triphosphate--adenylate kinase: AK3 (50808).
4. ADP <=> ATP. ATP + NDP <=> ADP + Nucleoside triphosphate (R00331, EC 2.7.4.6). Catalysed by nucleoside-diphosphate kinase: NME6 (10201), NME7 (29922), NME1 (4830), NME2 (4831), NME3 (4832), NME4 (4833), NME1-NME2 (654364); adenylate/nucleoside-diphosphate kinase: AK9.

[Reaction sequence 4]
1. IMP => Xanthosine 5'-phosphate. IMP + NAD+ + H2O <=> Xanthosine 5'-phosphate + NADH + H+ (R01130, EC 1.1.1.205). Catalysed by IMP dehydrogenase: IMPDH1 (3614), IMPDH2 (3615).
2. Xanthosine 5'-phosphate => GMP. ATP + Xanthosine 5'-phosphate + Ammonia <=> AMP + Diphosphate + GMP (R01230, EC 6.3.5.2). Catalysed by GMP synthase (glutamine-hydrolysing): GMPS (8833). Alternatively: ATP + Xanthosine 5'-phosphate + L-Glutamine + H2O <=> AMP + Diphosphate + GMP + L-Glutamate (R01231, EC 6.3.5.2). Catalysed by GMP synthase (glutamine-hydrolysing): GMPS.
3. GMP <=> GDP. ATP + GMP <=> ADP + GDP (R00332, EC 2.7.4.8). Catalysed by guanylate kinase: GUK1 (2987).
4. GDP <=> GTP. ATP + GDP <=> ADP + GTP (R00330, EC 2.7.4.6). Catalysed by nucleoside-diphosphate kinase: NME6, NME7, NME1, NME2, NME3, NME4, NME1-NME2; adenylate/nucleoside-diphosphate kinase: AK9.

[Reaction sequence 5]
1. GMP => Guanosine. GMP + H2O <=> Guanosine + Orthophosphate (R01227, EC 3.1.3.5). Catalysed by 5'-nucleotidase: NT5C1B-RDH14, NT5C2, NT5DC4, NT5C, NT5E, NT5M, NT5C1A, NT5C1B.
2. Guanosine <=> Guanine. Guanosine + Orthophosphate <=> Guanine + alpha-D-Ribose 1-phosphate (R02147, EC 2.4.2.1). Catalysed by purine-nucleoside phosphorylase: PNP; purine-nucleoside/S-methyl-5'-thioadenosine phosphorylase / adenosine deaminase: LACC1.
3. Guanine => Xanthine. Guanine + H2O <=> Xanthine + Ammonia (R01676, EC 3.5.4.3). Catalysed by guanine deaminase: GDA (9615).
4. Xanthine => Urate. Reaction R02103 (XDH), as in step 7 of reaction sequence 2. Alternatively: Reaction R02107 (XDH), as in step 7 of reaction sequence 2.

[Reaction sequence 6]
1. ADP => dADP. dADP + Thioredoxin disulfide + H2O <=> Thioredoxin + ADP (R02017, EC 1.17.4.1). Catalysed by ribonucleoside-diphosphate reductase subunit M1: RRM1 (6240); ribonucleoside-diphosphate reductase subunit M2: RRM2B (50484), RRM2 (6241).
2. dADP <=> dATP. ATP + dADP <=> ADP + dATP (R01137, EC 2.7.4.6). Catalysed by nucleoside-diphosphate kinase: NME6, NME7, NME1, NME2, NME3, NME4, NME1-NME2; adenylate/nucleoside-diphosphate kinase: AK9.
3. New starting compound: GDP => dGDP. dGDP + Thioredoxin disulfide + H2O <=> GDP + Thioredoxin (R02019, EC 1.17.4.1). Catalysed by ribonucleoside-diphosphate reductase subunit M1: RRM1; ribonucleoside-diphosphate reductase subunit M2: RRM2B, RRM2.
4. dGDP <=> dGTP. ATP + dGDP <=> ADP + dGTP (R01857, EC 2.7.4.6). Catalysed by nucleoside-diphosphate kinase: NME6, NME7, NME1, NME2, NME3, NME4, NME1-NME2; adenylate/nucleoside-diphosphate kinase: AK9.
5. New starting compound: CDP => dCDP. dCDP + Thioredoxin disulfide + H2O <=> Thioredoxin + CDP (R02024, EC 1.17.4.1). Catalysed by ribonucleoside-diphosphate reductase subunit M1: RRM1; ribonucleoside-diphosphate reductase subunit M2: RRM2B, RRM2.
6. dCDP => dCTP. ATP + dCDP <=> ADP + dCTP (R02326, EC 2.7.4.6). Catalysed by nucleoside-diphosphate kinase: NME6, NME7, NME1, NME2, NME3, NME4, NME1-NME2; adenylate/nucleoside-diphosphate kinase: AK9.
7. New starting compound: UDP => dUDP. dUDP + Thioredoxin disulfide + H2O <=> Thioredoxin + UDP (R02018, EC 1.17.4.1). Catalysed by ribonucleoside-diphosphate reductase subunit M1: RRM1; ribonucleoside-diphosphate reductase subunit M2: RRM2B, RRM2.
8. dUDP => dUTP. ATP + dUDP <=> ADP + dUTP (R02331, EC 2.7.4.6). Catalysed by nucleoside-diphosphate kinase: NME6, NME7, NME1, NME2, NME3, NME4, NME1-NME2; adenylate/nucleoside-diphosphate kinase: AK9.

[Further reactions]
- 5-Hydroxy-2-oxo-4-ureido-2,5-dihydro-1H-imidazole-5-carboxylate => (S)-Allantoin. 5-Hydroxy-2-oxo-4-ureido-2,5-dihydro-1H-imidazole-5-carboxylate <=> (S)-Allantoin + CO2 (R06604, EC 4.1.1.97). Catalysed by 2-oxo-4-hydroxy-4-carboxy-5-ureidoimidazoline decarboxylase: URAD (646625).
- Allantoate <=> Urea. Allantoate + H2O <=> (S)-Ureidoglycolate + Urea (R02422, EC 3.5.3.4). Catalysed by allantoicase: ALLC (55821).
- D-Ribose 5-phosphate => 5-Phospho-alpha-D-ribose 1-diphosphate. ATP + D-Ribose 5-phosphate <=> AMP + 5-Phospho-alpha-D-ribose 1-diphosphate (R01049, EC 2.7.6.1). Catalysed by ribose-phosphate pyrophosphokinase: PRPS1L1 (221823), PRPS1 (5631), PRPS2 (5634).
- 1-(5'-Phosphoribosyl)-5-amino-4-imidazolecarboxamide <=> 5-Amino-4-imidazolecarboxyamide. 1-(5'-Phosphoribosyl)-5-amino-4-imidazolecarboxamide + Diphosphate <=> 5-Amino-4-imidazolecarboxyamide + 5-Phospho-alpha-D-ribose 1-diphosphate (R04378, EC 2.4.2.7). Catalysed by adenine phosphoribosyltransferase: APRT (353).
- Hypoxanthine => IMP. IMP + Diphosphate <=> Hypoxanthine + 5-Phospho-alpha-D-ribose 1-diphosphate (R01132, EC 2.4.2.8). Catalysed by hypoxanthine phosphoribosyltransferase: HPRT1 (3251).
- Adenine <=> Deoxyadenosine. Deoxyadenosine + Orthophosphate <=> Adenine + 2-Deoxy-D-ribose 1-phosphate (R02557, EC 2.4.2.1). Catalysed by purine-nucleoside phosphorylase: PNP.
- Deoxyadenosine => dAMP. ATP + Deoxyadenosine <=> ADP + dAMP (R02089, EC 2.7.1.76). Catalysed by deoxycitidine/deoxyadenosine/deoxyguanosine kinase: DCK (1633).
- dAMP <=> dADP. ATP + dAMP <=> ADP + dADP (R01547, EC 2.7.4.3). Catalysed by adenylate kinase: AK7, AK8, AK1, AK2, AK4, AK5; adenylate kinase: AK6; adenylate/nucleoside-diphosphate kinase: AK9.
- dAMP <=> Deoxyadenosine. dAMP + H2O <=> Deoxyadenosine + Orthophosphate (R02088, EC 3.1.3.5, 3.1.3.89). Catalysed by 5'-nucleotidase: NT5C1B-RDH14, NT5C2, NT5DC4, NT5C, NT5E, NT5M, NT5C1A, NT5C1B; 5'-deoxynucleotidase: HDDC2 (51020).
- Deoxyadenosine => Deoxyinosine. Deoxyadenosine + H2O <=> Deoxyinosine + Ammonia (R02556, EC 3.5.4.4). Catalysed by adenosine deaminase: ADA; adenosine deaminase CECR1: ADA2.
- Deoxyinosine <=> Hypoxanthine. Deoxyinosine + Orthophosphate <=> Hypoxanthine + 2-Deoxy-D-ribose 1-phosphate (R02748, EC 2.4.2.1). Catalysed by purine-nucleoside phosphorylase: PNP.
- Adenine => 8-Hydroxyadenine. Adenine + NAD+ + H2O <=> 8-Hydroxyadenine + NADH + H+ (R12987, EC 1.17.1.4). Catalysed by xanthine dehydrogenase/oxidase: XDH.
- 8-Hydroxyadenine => 2,8-Dihydroxyadenine. 8-Hydroxyadenine + NAD+ + H2O <=> 2,8-Dihydroxyadenine + NADH + H+ (R12988, EC 1.17.1.4). Catalysed by xanthine dehydrogenase/oxidase: XDH.
- 8-Hydroxyadenine => 2,8-Dihydroxyadenine. 8-Hydroxyadenine + H2O + Oxygen <=> 2,8-Dihydroxyadenine + Hydrogen peroxide (R12990, EC 1.17.3.2). Catalysed by xanthine dehydrogenase/oxidase: XDH.
- Adenine => 8-Hydroxyadenine. Adenine + H2O + Oxygen <=> 8-Hydroxyadenine + Hydrogen peroxide (R12989, EC 1.17.3.2). Catalysed by xanthine dehydrogenase/oxidase: XDH.
- AMP <=> Adenine. AMP + Diphosphate <=> Adenine + 5-Phospho-alpha-D-ribose 1-diphosphate (R00190, EC 2.4.2.7). Catalysed by adenine phosphoribosyltransferase: APRT.
- Adenosine <=> AMP. ATP + Adenosine <=> ADP + AMP (R00185, EC 2.7.1.20). Catalysed by adenosine kinase: ADK (132).
- Adenosine <=> Adenine. Adenosine + Orthophosphate <=> Adenine + alpha-D-Ribose 1-phosphate (R01561, EC 2.4.2.1). Catalysed by purine-nucleoside phosphorylase: PNP; purine-nucleoside/S-methyl-5'-thioadenosine phosphorylase / adenosine deaminase: LACC1.
- Xanthine => Xanthosine 5'-phosphate. Xanthosine 5'-phosphate + Diphosphate <=> Xanthine + 5-Phospho-alpha-D-ribose 1-diphosphate (R02142, EC 2.4.2.8). Catalysed by hypoxanthine phosphoribosyltransferase: HPRT1.
- Xanthosine 5'-phosphate => Xanthosine. Xanthosine 5'-phosphate + H2O <=> Xanthosine + Orthophosphate (R02719, EC 3.1.3.5). Catalysed by 5'-nucleotidase: NT5C1B-RDH14, NT5C2, NT5DC4, NT5C, NT5E, NT5M, NT5C1A, NT5C1B.
- Xanthosine <=> Xanthine. Xanthosine + Orthophosphate <=> Xanthine + alpha-D-Ribose 1-phosphate (R02297, EC 2.4.2.1). Catalysed by purine-nucleoside phosphorylase: PNP.
- ADP => AMP. ADP + H2O <=> AMP + Orthophosphate (R00122, EC 3.6.1.5). Catalysed by apyrase: ENTPD8 (377841), ENTPD1 (953), ENTPD3 (956).
- P1,P4-Bis(5'-adenosyl)tetraphosphate => ATP. P1,P4-Bis(5'-adenosyl)tetraphosphate + H2O <=> ATP + AMP (R00184, EC 3.6.1.17). Catalysed by bis(5'-nucleosidyl)-tetraphosphatase: NUDT2 (318).
- ATP => ADP. ATP + H2O <=> ADP + Orthophosphate (R00086, EC 3.6.1.15, 3.6.1.5, 3.6.1.-). Catalysed by adenosinetriphosphatase: ENTPD2 (954); apyrase: ENTPD8, ENTPD1, ENTPD3; nucleoside-triphosphatase: NTPCR (84284).
- ATP => AMP. ATP + H2O <=> AMP + Diphosphate (R00087, EC 3.6.1.9). Catalysed by ectonucleotide pyrophosphatase/phosphodiesterase family member 1/3: ENPP1 (5167), ENPP3 (5169).
- ATP => 3',5'-Cyclic AMP. ATP <=> 3',5'-Cyclic AMP + Diphosphate (R00089, EC 4.6.1.1). Catalysed by adenylate cyclase 1: ADCY1 (107); adenylate cyclase 2: ADCY2 (108); adenylate cyclase 3: ADCY3 (109); adenylate cyclase 4: ADCY4 (196883); adenylate cyclase 5: ADCY5 (111); adenylate cyclase 6: ADCY6 (112); adenylate cyclase 7: ADCY7 (113); adenylate cyclase 8: ADCY8 (114); adenylate cyclase 9: ADCY9 (115); adenylate cyclase 10: ADCY10 (55811).
- 3',5'-Cyclic AMP => AMP. 3',5'-Cyclic AMP + H2O <=> AMP (R00191, EC 3.1.4.17, 3.1.4.53). Catalysed by 3',5'-cyclic-nucleotide phosphodiesterase: PDE10A (10846), PDE7B (27115), PDE2A (5138), PDE4A (5141), PDE4B (5142), PDE4C (5143), PDE4D (5144), PDE7A (5150), PDE8A (5151), PDE8B (8622); cGMP-inhibited 3',5'-cyclic phosphodiesterase B: PDE3A (5139), PDE3B (5140); dual 3',5'-cyclic-AMP and -GMP phosphodiesterase 11: PDE11A (50940); calcium/calmodulin-dependent 3',5'-cyclic nucleotide phosphodiesterase: PDE1A (5136), PDE1C (5137), PDE1B (5153).
- GMP => IMP. IMP + Ammonia + NADP+ <=> GMP + NADPH + H+ (R01134, EC 1.7.1.7). Catalysed by GMP reductase: GMPR (2766), GMPR2 (51292).
- Guanine => GMP. GMP + Diphosphate <=> Guanine + 5-Phospho-alpha-D-ribose 1-diphosphate (R01229, EC 2.4.2.8). Catalysed by hypoxanthine phosphoribosyltransferase: HPRT1.
- GDP => GMP. GDP + H2O <=> GMP + Orthophosphate (R00328, EC 3.6.1.5, 3.6.1.6). Catalysed by apyrase: ENTPD8, ENTPD1, ENTPD3; ectonucleoside triphosphate diphosphohydrolase 5/6: ENTPD6 (955), ENTPD5 (957); soluble calcium-activated nucleotidase 1: CANT1 (124583); ectonucleoside triphosphate diphosphohydrolase 4: ENTPD4 (9583).
- dGTP => dGMP. dGTP + H2O <=> dGMP + Diphosphate (R01855, EC 3.6.1.-). Catalysed by XTP/dITP diphosphohydrolase: ITPA (3704).
- dGMP <=> Deoxyguanosine. dGMP + H2O <=> Deoxyguanosine + Orthophosphate (R01968, EC 3.1.3.5, 3.1.3.89). Catalysed by 5'-nucleotidase: NT5C1B-RDH14, NT5C2, NT5DC4, NT5C, NT5E, NT5M, NT5C1A, NT5C1B; 5'-deoxynucleotidase: HDDC2.
- Deoxyguanosine <=> dGMP. ATP + Deoxyguanosine <=> ADP + dGMP (R01967, EC 2.7.1.113). Catalysed by deoxycitidine/deoxyadenosine/deoxyguanosine kinase: DCK; deoxyguanosine kinase: DGUOK (1716).
- dGMP <=> dGDP. ATP + dGMP <=> ADP + dGDP (R02090, EC 2.7.4.8). Catalysed by guanylate kinase: GUK1.
- N6-Succino-2-amino-2'-deoxyadenylate => dZMP. N6-Succino-2-amino-2'-deoxyadenylate <=> dZMP + Fumarate (R12851, EC 4.3.2.2). Catalysed by adenylosuccinate lyase: ADSL.
- dZMP => dZDP. dZMP + ATP <=> dZDP + ADP (R12852, EC 2.7.4.8). Catalysed by guanylate kinase: GUK1.
- dZDP => dZTP. dZDP + ATP <=> dZTP + ADP (R12853, EC 2.7.4.6). Catalysed by nucleoside-diphosphate kinase: NME6, NME7, NME1, NME2, NME3, NME4, NME1-NME2.
- Deoxyguanosine <=> Guanine. Deoxyguanosine + Orthophosphate <=> Guanine + 2-Deoxy-D-ribose 1-phosphate (R01969, EC 2.4.2.1). Catalysed by purine-nucleoside phosphorylase: PNP.
- GTP => GDP. GTP + H2O <=> GDP + Orthophosphate (R00335, EC 3.6.1.5). Catalysed by apyrase: ENTPD8, ENTPD1, ENTPD3.
- GTP => GMP. GTP + H2O <=> GMP + Diphosphate (R00426, EC 3.6.1.9). Catalysed by ectonucleotide pyrophosphatase/phosphodiesterase family member 1/3: ENPP1, ENPP3.
- GTP => Guanosine 3'-diphosphate 5'-triphosphate. ATP + GTP <=> AMP + Guanosine 3'-diphosphate 5'-triphosphate (R00429, EC 2.7.6.5). Catalysed by GTP diphosphokinase / guanosine-3',5'-bis(diphosphate) 3'-diphosphatase: HDDC3 (374659).
- Guanosine 3'-diphosphate 5'-triphosphate <=> Guanosine 3',5'-bis(diphosphate). Guanosine 3'-diphosphate 5'-triphosphate + H2O <=> Guanosine 3',5'-bis(diphosphate) + Orthophosphate (R03409, EC 3.6.1.11). Catalysed by exopolyphosphatase: PRUNE1 (58497).
- Guanosine 3',5'-bis(diphosphate) <=> GDP. Guanosine 3',5'-bis(diphosphate) + H2O <=> GDP + Diphosphate (R00336, EC 3.1.7.2). Catalysed by GTP diphosphokinase / guanosine-3',5'-bis(diphosphate) 3'-diphosphatase: HDDC3.
- GTP => 3',5'-Cyclic GMP. GTP <=> 3',5'-Cyclic GMP + Diphosphate (R00434, EC 4.6.1.1, 4.6.1.2). Catalysed by adenylate cyclase 1: ADCY1; adenylate cyclase 2: ADCY2; adenylate cyclase 3: ADCY3; adenylate cyclase 4: ADCY4; adenylate cyclase 5: ADCY5; adenylate cyclase 6: ADCY6; adenylate cyclase 7: ADCY7; adenylate cyclase 8: ADCY8; adenylate cyclase 9: ADCY9; adenylate cyclase 10: ADCY10; guanylate cyclase soluble subunit alpha: GUCY1A2 (2977), GUCY1A1 (2982); guanylate cyclase soluble subunit beta: GUCY1B1 (2983); heat-stable enterotoxin receptor: GUCY2C (2984); guanylate cyclase 2D/E: GUCY2F (2986), GUCY2D (3000); atrial natriuretic peptide receptor 1: NPR1 (4881); atrial natriuretic peptide receptor 2: NPR2 (4882).
- 3',5'-Cyclic GMP => GMP. 3',5'-Cyclic GMP + H2O <=> GMP (R01234, EC 3.1.4.17, 3.1.4.35). Catalysed by 3',5'-cyclic-nucleotide phosphodiesterase: PDE10A, PDE7B, PDE2A, PDE4A, PDE4B, PDE4C, PDE4D, PDE7A, PDE8A, PDE8B; rod cGMP-specific 3',5'-cyclic phosphodiesterase subunit alpha: PDE6A (5145); cGMP-inhibited 3',5'-cyclic phosphodiesterase B: PDE3A, PDE3B; dual 3',5'-cyclic-AMP and -GMP phosphodiesterase 11: PDE11A; calcium/calmodulin-dependent 3',5'-cyclic nucleotide phosphodiesterase: PDE1A, PDE1C, PDE1B; rod cGMP-specific 3',5'-cyclic phosphodiesterase subunit beta: PDE6B (5158); cone cGMP-specific 3',5'-cyclic phosphodiesterase subunit alpha': PDE6C (5146); retinal rod rhodopsin-sensitive cGMP 3',5'-cyclic phosphodiesterase subunit delta: PDE6D (5147); retinal rod rhodopsin-sensitive cGMP 3',5'-cyclic phosphodiesterase subunit gamma: PDE6G (5148); retinal cone rhodopsin-sensitive cGMP 3',5'-cyclic phosphodiesterase subunit gamma: PDE6H (5149); high affinity cGMP-specific 3',5'-cyclic phosphodiesterase 9: PDE9A (5152); cGMP-specific 3',5'-cyclic phosphodiesterase: PDE5A (8654).
- GTP => P1,P4-Bis(5'-guanosyl) tetraphosphate. P1,P4-Bis(5'-guanosyl) tetraphosphate + H2O <=> GTP + GMP (R01232, EC 3.6.1.17). Catalysed by bis(5'-nucleosidyl)-tetraphosphatase: NUDT2.
- P1,P3-Bis(5'-adenosyl) triphosphate => ADP. P1,P3-Bis(5'-adenosyl) triphosphate + H2O <=> ADP + AMP (R00187, EC 3.6.1.29). Catalysed by bis(5'-adenosyl)-triphosphatase: FHIT (2272); ectonucleotide pyrophosphatase/phosphodiesterase family member 4: ENPP4 (22875).
- ITP => IDP. ITP + H2O <=> IDP + Orthophosphate (R00719, EC 3.6.1.5). Catalysed by apyrase: ENTPD8, ENTPD1, ENTPD3.
- IDP <=> ITP. ATP + IDP <=> ADP + ITP (R00722, EC 2.7.4.6). Catalysed by nucleoside-diphosphate kinase: NME6, NME7, NME1, NME2, NME3, NME4, NME1-NME2; adenylate/nucleoside-diphosphate kinase: AK9.
- ITP => IMP. ITP + H2O <=> IMP + Diphosphate (R00720, EC 3.6.1.66). Catalysed by XTP/dITP diphosphohydrolase: ITPA.
- IDP => IMP. IDP + H2O <=> IMP + Orthophosphate (R00961, EC 3.6.1.5, 3.6.1.6, 3.6.1.64). Catalysed by apyrase: ENTPD8, ENTPD1, ENTPD3; ectonucleoside triphosphate diphosphohydrolase 5/6: ENTPD6, ENTPD5; soluble calcium-activated nucleotidase 1: CANT1; ectonucleoside triphosphate diphosphohydrolase 4: ENTPD4; U8 snoRNA-decapping enzyme: NUDT16 (131870).
- ADP-ribose => D-Ribose 5-phosphate. ADP-ribose + H2O <=> AMP + D-Ribose 5-phosphate (R01054, EC 3.6.1.13, 3.6.1.53). Catalysed by manganese-dependent ADP-ribose/CDP-alcohol diphosphatase: ADPRM (56985); ADP-ribose diphosphatase / 8-oxo-dGDP phosphatase / ADP-D-ribose pyrophosphorylase: NUDT5 (11164); ADP-ribose diphosphatase: NUDT9 (53343).
- alpha-D-Ribose 1-phosphate <=> D-Ribose 5-phosphate (R01057, EC 5.4.2.2, 5.4.2.7). Catalysed by phosphoglucomutase: PGM1 (5236); phosphoglucomutase / phosphopentomutase: PGM2 (55276).
- P1,P4-Bis(5'-xanthosyl) tetraphosphate => XTP. P1,P4-Bis(5'-xanthosyl) tetraphosphate + H2O <=> XTP + Xanthosine 5'-phosphate (R02805, EC 3.6.1.17). Catalysed by bis(5'-nucleosidyl)-tetraphosphatase: NUDT2.
- XTP => Xanthosine 5'-phosphate. XTP + H2O <=> Xanthosine 5'-phosphate + Diphosphate (R02720, EC 3.6.1.66). Catalysed by XTP/dITP diphosphohydrolase: ITPA.
- dIDP <=> dITP. ATP + dIDP <=> ADP + dITP (R03530, EC 2.7.4.6). Catalysed by nucleoside-diphosphate kinase: NME6, NME7, NME1, NME2, NME3, NME4, NME1-NME2; adenylate/nucleoside-diphosphate kinase: AK9.
- dITP => 2'-Deoxyinosine 5'-phosphate. dITP + H2O <=> 2'-Deoxyinosine 5'-phosphate + Diphosphate (R03531, EC 3.6.1.66). Catalysed by XTP/dITP diphosphohydrolase: ITPA.
- dIDP => 2'-Deoxyinosine 5'-phosphate. dIDP + H2O <=> 2'-Deoxyinosine 5'-phosphate + Orthophosphate (R10235, EC 3.6.1.64). Catalysed by U8 snoRNA-decapping enzyme: NUDT16.
- Sulfate => Adenylyl sulfate. ATP + Sulfate <=> Diphosphate + Adenylyl sulfate (R00529, EC 2.7.7.4). Catalysed by 3'-phosphoadenosine 5'-phosphosulfate synthase: PAPSS2 (9060), PAPSS1 (9061).
- Adenylyl sulfate => 3'-Phosphoadenylyl sulfate. ATP + Adenylyl sulfate <=> ADP + 3'-Phosphoadenylyl sulfate (R00509, EC 2.7.1.25). Catalysed by 3'-phosphoadenosine 5'-phosphosulfate synthase: PAPSS2, PAPSS1.

[Compounds on the reference map, across all species]
ATP; ADP; CO2; Ammonia; AMP; GDP; Glycine; DNA; GTP; RNA; Glyoxylate; 3'-Phosphoadenylyl sulfate; Adenosine 3',5'-bisphosphate; Sulfate; L-Glutamine; ITP; Urea; IDP; D-Ribose 5-phosphate; 5-Phospho-alpha-D-ribose 1-diphosphate; IMP; dATP; GMP; Adenine; Carbamoyl phosphate; dADP; Oxalate; Adenosine; Adenylyl sulfate; Guanine; Hypoxanthine; dGTP; HCO3-; Inosine; ADP-ribose; Deoxyguanosine; dAMP; dGDP; dGMP; Urate; Xanthine; Guanosine; Allantoate; Deoxyadenosine; 3',5'-Cyclic AMP; (S)-Ureidoglycolate; alpha-D-Ribose 1-phosphate; Xanthosine 5'-phosphate; XTP; Oxalureate; 3',5'-Cyclic GMP; Guanosine 3',5'-bis(diphosphate); P1,P4-Bis(5'-adenosyl)tetraphosphate; P1,P4-Bis(5'-guanosyl) tetraphosphate; dIDP; dITP; 3'-AMP; Oxamate; Xanthosine; (S)-Ureidoglycine; (R)(-)-Allantoin; (S)-Allantoin; 2',3'-Cyclic AMP; N-Formiminoglycine; 5-Phosphoribosylamine; Aminoimidazole ribotide; Adenosine tetraphosphate; Inosine 5'-tetraphosphate; N6-(1,2-Dicarboxyethyl)-AMP; 5'-Phosphoribosylglycinamide; 5-Amino-4-imidazolecarboxyamide; 5'-Phosphoribosyl-N-formylglycinamide; P1,P4-Bis(5'-xanthosyl) tetraphosphate; Guanosine 3'-diphosphate 5'-triphosphate; 2-(Formamido)-N1-(5'-phosphoribosyl)acetamidine; 1-(5'-Phosphoribosyl)-5-amino-4-imidazolecarboxamide; 1-(5'-Phosphoribosyl)-5-formamido-4-imidazolecarboxamide; 1-(5-Phospho-D-ribosyl)-5-amino-4-imidazolecarboxylate; 1-(5'-Phosphoribosyl)-5-amino-4-(N-succinocarboxamide)-imidazole; 5-Aminoimidazole; Deoxyinosine; Urate-3-ribonucleoside; 5-Ureido-4-imidazole carboxylate; 5-Amino-4-imidazole carboxylate; Acetyl adenylate; Guanosine 3'-phosphate; 2',3'-Cyclic GMP; Imidazolone; 2'-Deoxyinosine 5'-phosphate; P1,P3-Bis(5'-adenosyl) triphosphate; 5'-Benzoylphosphoadenosine; 5'-Butyrylphosphoinosine; 5-Hydroxyisourate; 5-Hydroxy-2-oxo-4-ureido-2,5-dihydro-1H-imidazole-5-carboxylate; 5-Carboxyamino-1-(5-phospho-D-ribosyl)imidazole; N6-Succino-2-amino-2'-deoxyadenylate; dZMP; dZDP; dZTP; 8-Hydroxyadenine; 2,8-Dihydroxyadenine

This pathway is Purine metabolism - Homo sapiens (human).
KEGG pathway hsa00230
Class: Metabolism > Nucleotide metabolism

[Modules complete in this genome]
- De novo purine biosynthesis, PRPP + glutamine => IMP (M00048)
- Adenine ribonucleotide biosynthesis, IMP => ADP,ATP (M00049)
- Guanine ribonucleotide biosynthesis, IMP => GDP,GTP (M00050)
- Deoxyribonucleotide biosynthesis, ADP/GDP/CDP/UDP => dATP/dGTP/dCTP/dUTP (M00053)
- PRPP biosynthesis, ribose-5P => PRPP (M00005)
- Guanine ribonucleotide degradation, GMP => Urate (M00959)
- Adenine ribonucleotide degradation, AMP => Urate (M00958)

[Network elements]
- Hypoxanthine oxidation (N00888): Hypoxanthine -- XDH -> Urate
- Purine salvage pathway, adenine to AMP (N01418): AMP -- NT >> (PNP,LACC1) -> Adenine -- APRT -> AMP
- APRT deficiency in adenine metabolism (N01420): Adenine -- XDH -> 2,8-DHA
- Purine salvage pathway, hypoxanthine/guanine to IMP/GMP (N01421): [IMP,GMP] -- NT >> (PNP,LACC1) -> [Hypoxanthine,Guanine] -- HPRT1 -> [IMP,GMP]
- HPRT1 deficiency in hypoxanthine metabolism (N01423): Hypoxanthine -- XDH -> Urate
- HPRT1 deficiency in guanine metabolism (N01424): Guanine -- GDA >> XDH -> Urate
- Adenosine phosphorylation (N01627): Adenosine -- ADK -> AMP

[Drugs]
- Pentostatin (JAN/USAN/INN); Mercaptopurine (USP); Allopurinol (JP19/USP/INN); Inamrinone (USP); Hydroxyurea (USP); Milrinone (JAN/USP/INN); Mycophenolate mofetil (JAN/USP); Gemcitabine hydrochloride (JAN/USP); Febuxostat (JP19/USAN/INN); Cladribine (JAN/USP/INN); Mizoribine (JP19/INN); Cilostazol (JP19/USP/INN); Fludarabine phosphate (JAN/USP); Tadalafil (JAN/USP/INN); Olprinone hydrochloride hydrate (JAN); Inamrinone ethylenelactate; Milrinone lactate; Oxypurinol (USAN); Gemcitabine (USAN/INN); Amflutizole (USAN/INN); Anagrelide hydrochloride (USP); Caracemide (USAN); Clofarabine (JAN/USAN/INN); Pemetrexed disodium (USAN); Enoximone (USAN/INN); Forodesine hydrochloride (JAN/USAN); Imazodan hydrochloride (USAN); Indolidan (USAN/INN); Isomazole hydrochloride (USAN); Lixazinone sulfate (USAN); Lometrexol sodium (USAN); Mercaptopurine (INN); Merimepodib (USAN/INN); Mycophenolate mofetil hydrochloride (USAN); Mycophenolate sodium (USP); Mycophenolic acid (USAN/INN); Peldesine (USAN); Pelitrexol (USAN/INN); Tezacitabine (USAN); Thioguanine (USP); Tiazofurin (USAN); Pemetrexed sodium hydrate (JAN); Forodesine (USAN/INN); Tisopurine (INN); Anagrelide (INN/BAN); Pemetrexed (INN); Allopurinol sodium; Fludarabine (INN); Olprinone (INN); Tioguanine (INN); Apremilast (JAN/USAN); Tofimilast (INN/USAN); Gisadenafil (USAN/INN); Gisadenafil besylate (USAN); Topiroxostat (JAN/INN); Theosalicin (JAN); Gemcitabine elaidate (USAN/INN); Anagrelide hydrochloride hydrate (JAN); Ulodesine (USAN/INN); Ulodesine succinate (USAN); Pemetrexed sodium hemipentahydrate (JAN); Oleclumab (USAN/INN); Recanaclotide (USAN/INN); Elapegademase (USAN/INN); Febuxostat hydrate (JAN); Difamilast (JAN/USAN); Pemetrexed tromethamine (USAN); Tovinontrine (USAN/INN); Quemliclustat (USAN/INN); Fosgemcitabine palabenamide (USAN/INN); Uliledlimab (USAN/INN); Zagociguat (USAN/INN); Edelinontrine (USAN/INN); Mavrostobart (USAN/INN); Pemetrexed dipotassium heptahydrate

[Related pathways]
- Pentose phosphate pathway; Arginine biosynthesis; Alanine, aspartate and glutamate metabolism; Glycine, serine and threonine metabolism; Histidine metabolism; Glyoxylate and dicarboxylate metabolism; Thiamine metabolism; Riboflavin metabolism; Folate biosynthesis

[References]
- Cusa E et al. Genetic analysis of a chromosomal region containing genes required for assimilation of allantoin nitrogen and linked glyoxylate metabolism in Escherichia coli. J Bacteriol 181:7479-84 (1999) doi:10.1128/JB.181.24.7479-7484.1999
- Xi H et al. Purine catabolism in Escherichia coli and function of xanthine dehydrogenase in purine salvage. J Bacteriol 182:5332-41 (2000) doi:10.1128/JB.182.19.5332-5341.2000
